Organism: Mus musculus

Ligands in cell-cell communication lists:
1. Mdk (Midkine): listed by Cain 2020, LIANA mouse consensus, OmniPath ligrecextra; PMID 32196115

Receptor: Gpc2
Protein name: Glypican-2